MNXR145663: 3-deoxy-D-manno-octulosonic acid transferase

Reaction: alpha-Kdo-(2->6)-lipid IVA (E. coli) (MNXM1101307) + CMP (MNXM1103302) + H(+) (MNXM1) = lipid IVA (E. coli) (MNXM731760) + CMP-3-deoxy-D-manno-octulosonate (MNXM737872)
Mass and charge balanced.
Compounds:
- alpha-Kdo-(2->6)-lipid IVA (E. coli) (MNXM1101307; chebi:60364), C76H137N2O30P2, charge -5, SMILES CCCCCCCCCCC[C@@H](O)CC(=O)N[C@H]1[C@H](OC[C@H]2O[C@H](OP(=O)([O-])[O-])[C@H](NC(=O)C[C@H](O)CCCCCCCCCCC)[C@@H](OC(=O)C[C@H](O)CCCCCCCCCCC)[C@@H]2O)O[C@H](CO[C@]2(C(=O)[O-])C[C@@H](O)[C@@H](O)[C@@H]([C@H](O)CO)O2)[C@@H](OP(=O)([O-])[O-])[C@@H]1OC(=O)C[C@H](O)CCCCCCCCCCC
- CMP (MNXM1103302; chebi:60377), C9H12N3O8P, charge -2, SMILES NC1=NC(=O)N([C@@H]2O[C@H](COP(=O)([O-])[O-])[C@@H](O)[C@H]2O)C=C1
- H(+) (MNXM1; mnx:PROTON), H, charge 1, SMILES [H+]
- lipid IVA (E. coli) (MNXM731760; chebi:58603), C68H126N2O23P2, charge -4, SMILES CCCCCCCCCCC[C@@H](O)CC(=O)N[C@H]1[C@H](OC[C@H]2O[C@H](OP(=O)([O-])[O-])[C@H](NC(=O)C[C@H](O)CCCCCCCCCCC)[C@@H](OC(=O)C[C@H](O)CCCCCCCCCCC)[C@@H]2O)O[C@H](CO)[C@@H](OP(=O)([O-])[O-])[C@@H]1OC(=O)C[C@H](O)CCCCCCCCCCC
- CMP-3-deoxy-D-manno-octulosonate (MNXM737872; biggM:ckdo), C17H24N3O15P, charge -2, SMILES NC1=NC(=O)N(C2OC(COP(=O)([O-])OC3(C(=O)[O-])CC(O)C(O)C(C(O)CO)O3)C(O)C2O)C=C1
EC numbers: 2.4.99.12 (lipid IVA 3-deoxy-D-manno-octulosonic acid transferase)

The same reaction in each source database:
- BiGG MOAT (3-deoxy-D-manno-octulosonic acid transferase): CMP C9H12N3O8P + H+ + KDO-lipid IV(A) = CMP-3-deoxy-D-manno-octulosonate + 2,3,2'3'-Tetrakis(beta-hydroxymyristoyl)-D-glucosaminyl-1,6-beta-D-glucosamine 1,4'-bisphosphate
